Reaction: NAD+ + 3alpha,20alpha,21-Trihydroxy-5beta-pregnane-11-one <-> NADH + H+ + 3alpha,21-Dihydroxy-5beta-pregnane-11,20-dione (SABIO-RK)
Pathways: Steroid hormone biosynthesis
KEGG Reaction: R04844